# GlxR regulon

Organism: Bifidobacterium longum NCC2705
Source: RegPrecise 3
Regulator type: Transcription factor
Size: 2 genes in 2 operons
Method: comparative genomics reconstruction; positions are relative to the first gene's start codon

Regulated operons:
Operon glxR
  Site: AACGGTAAACGTTTTCCGTA at -158 (score 6.9)
  glxR (BL0846): Transcriptional regulator of glycerate kinase, LacI family
Operon glxK
  Site: TACGGAAAACGTTTACCGTT at 42 (score 6.9)
  glxK (BL0845): Glycerate kinase (EC 2.7.1.31)

Biological process: Glycerate utilization
Effector: D-glycerate
Regulator family: LacI
Regulator locus tag: BL0846
Regulog: GlxR - Bifidobacteriaceae
